Pathway: UDP-N-acetyl-alpha-D-glucosamine biosynthesis
Organism: Prochlorococcus marinus (strain MIT 9313)

Class: Nucleotide-sugar biosynthesis

Sub-pathway: N-acetyl-alpha-D-glucosamine 1-phosphate from alpha-D-glucosamine 6-phosphate (route II)
Step 2 of 2: Bifunctional protein GlmU, gene glmU (PMT_0400), UniProt Q7V8F2, EC 2.7.7.23, 2.3.1.157
  alpha-D-glucosamine 1-phosphate + acetyl-CoA = N-acetyl-alpha-D-glucosamine 1-phosphate + CoA + H(+) [RHEA:13725]
  N-acetyl-alpha-D-glucosamine 1-phosphate + UTP + H(+) = UDP-N-acetyl-alpha-D-glucosamine + diphosphate [RHEA:13509]
  Cofactors: Mg(2+)
  Location: Cytoplasm
  Function: Catalyzes the last two sequential reactions in the de novo biosynthetic pathway for UDP-N-acetylglucosamine (UDP-GlcNAc). The C-terminal domain catalyzes the transfer of acetyl group from acetyl coenzyme A to glucosamine-1-phosphate (GlcN-1-P) to produce N-acetylglucosamine-1-phosphate (GlcNAc-1-P), which is converted into UDP-GlcNAc by the transfer of uridine 5-monophosphate (from uridine 5-triphosphate), a reaction catalyzed by the N-terminal domain.
  Evidence for the pathway: by sequence model

Sub-pathway: UDP-N-acetyl-alpha-D-glucosamine from N-acetyl-alpha-D-glucosamine 1-phosphate
Step 1 of 1: Bifunctional protein GlmU, gene glmU (PMT_0400), UniProt Q7V8F2, EC 2.7.7.23, 2.3.1.157
  alpha-D-glucosamine 1-phosphate + acetyl-CoA = N-acetyl-alpha-D-glucosamine 1-phosphate + CoA + H(+) [RHEA:13725]
  N-acetyl-alpha-D-glucosamine 1-phosphate + UTP + H(+) = UDP-N-acetyl-alpha-D-glucosamine + diphosphate [RHEA:13509]
  Cofactors: Mg(2+)
  Location: Cytoplasm
  Evidence for the pathway: by sequence model
